Curated chemical-gene interactions, Comparative Toxicogenomics Database
Organism: organism not stated

The compound results in decreased expression of:
- AATF, AHR, ALOX5, AR, BCL2, BCL2L1, CCL2, CCL3, CCN2, CCND1, CREBBP, CSK, CTNNB1, CXCR4, EGF, EGFR, EGR1, ERBB2, ESR1, F3, FASLG, GCLC, HGF, ICAM1, IL18, IL2, IL5, IL6, IRAK1, ITPR1, JAK1, LDLR, MIF, NGF, NOS2, NOTCH1, NQO1, ODC1, PLAU, PROCR, PTGS2, PTK2, PTPN11, SELE, SRC, STAT1, STAT3, STAT4, STAT5A, TGFB1, TIMP3, VCAM1, VEGFA (PMID 18462866)

The compound results in increased expression of:
- MAPK8, NFE2L2, PPARG, TNFRSF10B, TP53 (PMID 18462866)

The compound binds to protein:
- APP (PMID 15590663)

The compound results in decreased susceptibility to protein:
- IL1B (PMID 19889203)

The compound results in decreased activity of protein:
- JAK3 (PMID 26244872)

Interactions in context:
- the compound inhibits the reaction [Tetrachlorodibenzodioxin results in increased activity of AHR protein] (PMID 14646185)
- the compound inhibits the reaction [ALB protein modified form results in increased expression of CXCL8 mRNA] (PMID 19733855)
- [the compound analog binds to Copper] inhibits the reaction [APP protein modified form binds to APP protein modified form] (PMID 21840724)
- [the compound analog binds to Iron] inhibits the reaction [APP protein modified form binds to APP protein modified form] (PMID 21840724)
- the compound inhibits the reaction [APP protein binds to APP protein] (PMID 15590663)
- the compound results in decreased activity of [Heme binds to APP protein] (PMID 16492752)
- [Resveratrol co-treated with the compound] inhibits the reaction [IL1B protein results in decreased expression of BCL2 protein] (PMID 19889203)
- [Resveratrol co-treated with the compound] inhibits the reaction [IL1B protein results in decreased expression of BCL2L1 protein] (PMID 19889203)
- [Resveratrol co-treated with the compound] inhibits the reaction [IL1B protein results in increased expression of CASP3 protein modified form] (PMID 19889203)
- the compound analog inhibits the reaction [Lipopolysaccharides results in increased expression of CCL2 mRNA] (PMID 19243473)
- the compound inhibits the reaction [IL1B protein results in increased activity of CHUK protein] (PMID 19889203)
- the compound inhibits the reaction [IL1B protein results in decreased expression of COL2A1 protein] (PMID 19889203)
- [Resveratrol co-treated with the compound] inhibits the reaction [IL1B protein results in decreased expression of COL2A1 protein] (PMID 19889203)
- the compound inhibits the reaction [Lipopolysaccharides results in increased expression of CXCL8 mRNA] (PMID 18824136)
- the compound inhibits the reaction [Lipopolysaccharides results in increased secretion of CXCL8 protein] (PMID 18824136)
- the compound analog inhibits the reaction [Lipopolysaccharides results in increased expression of IL1B mRNA] (PMID 19243473)
- [the compound co-treated with Resveratrol] inhibits the reaction [IL1B protein affects the localization of and results in increased activity of RELA protein modified form] (PMID 19889203)
- [the compound co-treated with Resveratrol] inhibits the reaction [IL1B protein results in decreased expression of SOX9 protein] (PMID 19889203)
- the compound inhibits the reaction [IL1B protein results in decreased expression of SOX9 protein] (PMID 19889203)
- the compound promotes the reaction [Resveratrol results in decreased susceptibility to IL1B protein] (PMID 19889203)
- [Resveratrol co-treated with the compound] inhibits the reaction [IL1B protein results in decreased expression of TRAF1 protein] (PMID 19889203)
- [Resveratrol co-treated with the compound] inhibits the reaction [IL1B protein results in increased expression of MMP3 protein] (PMID 19889203)
- [Resveratrol co-treated with the compound] inhibits the reaction [IL1B protein results in increased expression of MMP9 protein] (PMID 19889203)
- [Resveratrol co-treated with the compound] inhibits the reaction [IL1B protein results in increased expression of PTGS2 protein] (PMID 19889203)
- [Resveratrol co-treated with the compound] inhibits the reaction [IL1B protein results in increased expression of VEGFA protein] (PMID 19889203)
- Resveratrol promotes the reaction [the compound results in decreased susceptibility to IL1B protein] (PMID 19889203)
- the compound analog inhibits the reaction [Lipopolysaccharides results in increased expression of IL6 mRNA] (PMID 19243473)
- the compound analog inhibits the reaction [Lipopolysaccharides results in increased secretion of IL6 protein] (PMID 19243473)
- the compound inhibits the reaction [TNF protein results in increased secretion of IL6 protein] (PMID 18549505)
- the compound analog inhibits the reaction [Lipopolysaccharides results in increased expression of NOS2 mRNA] (PMID 19243473)
- the compound analog inhibits the reaction [Lipopolysaccharides results in increased expression of PTGES mRNA] (PMID 19243473)
- the compound analog inhibits the reaction [Lipopolysaccharides results in increased expression of PTGS2 mRNA] (PMID 19243473)
- the compound analog inhibits the reaction [Lipopolysaccharides results in increased expression of RELA mRNA] (PMID 19243473)
- the compound inhibits the reaction [TNF protein affects the localization of RELA protein] (PMID 18549505)
- the compound inhibits the reaction [1-(beta-naphthylmethyl)-6,7-dihydroxy-1,2,3,4-tetra-hydroisoquinoline results in increased expression of SOD2 mRNA] (PMID 15118344)
- the compound analog inhibits the reaction [Lipopolysaccharides results in increased expression of TNF mRNA] (PMID 19243473)
- the compound analog inhibits the reaction [Lipopolysaccharides results in increased secretion of TNF protein] (PMID 19243473)
- the compound inhibits the reaction [TNF protein results in increased secretion of Dinoprostone] (PMID 18549505)

Effects on cell and tissue processes:
- Copper affects the reaction [the compound results in increased apoptotic process] (PMID 15465643)
- the compound results in increased apoptotic process (PMID 15465643)
- CAT protein inhibits the reaction [[Copper co-treated with the compound] results in increased DNA catabolic process] (PMID 15465643)
- [Copper co-treated with the compound] results in increased DNA catabolic process (PMID 15465643)
- the compound results in increased negative regulation of T cell activation, in T-Lymphocytes (PMID 20728597)
- the compound analog inhibits the reaction [Lipopolysaccharides results in increased positive regulation of inflammatory response], in Macrophages (PMID 28700904)

Compound: Curcumin (MeSH D003474)
